SBML model, repository sybila/biodivine-boolean-models: Signaling in Macrophage Activation (part 4 of 4)

Publication: PMID 18433497

BACKGROUND: The complex yet flexible cellular response to pathogens is orchestrated by the interaction of multiple signalling and metabolic pathways. The molecular regulation of this response has been studied in great detail but comprehensive and unambiguous diagrams describing these events are generally unavailable. Four key signalling cascades triggered early-on in the innate immune response are the toll-like receptor, interferon, NF-kappaB and apoptotic pathways, which co-operate to defend cells against a given pathogen. However, these pathways are commonly viewed as separate entities rather than an integrated network of molecular interactions. RESULTS: Here we describe the construction of a logically represented pathway diagram which attempts to integrate these four pathways central to innate immunity using a modified version of the Edinburgh Pathway Notation. The pathway map is available in a number of electronic formats and editing is supported by yEd graph editor software. CONCLUSION: The map presents a powerful visual aid for interpreting the available pathway interaction knowledge and underscores the valuable contribution well constructed pathway diagrams make to communicating large amounts of molecular interaction data. Furthermore, we discuss issues with the limitations and scalability of pathways presented in this fashion, explore options for automated layout of large pathway networks and demonstrate how such maps can aid the interpretation of functional studies.

- PRKRAgene [cytosol]: level 1 if S_265 = 1; otherwise 0
   inputs: IRF5_IRF5nucleus [cytosol] (activates)
- CXCL11gene [cytosol]: level 1 if S_265 = 1; otherwise 0
   inputs: IRF5_IRF5nucleus [cytosol] (activates)
- STAT2 [cytosol]: level 1 if S_158 = 1; otherwise 0
   inputs: IFNAR [cytosol] (activates)
- IFIT2gene [cytosol]: level 1 if S_161 = 1 and (S_289 = 1 or S_43 = 1) or S_28 = 1; otherwise 0
   inputs: IRF3_IRF7nucleus [cytosol] (activates), IRF3_IRF3nucleus [cytosol] (activates), ISGF3nucleus [cytosol] (activates), CBP [cytosol] (activates)
- TNFSF10_TNFSF10B [cytosol]: level 1 if S_315 = 1 and S_122 = 1; otherwise 0
   inputs: TNFSF10 [extracellular] (activates), TNFRSF10B [cytosol] (activates)
- RELA_p65 [cytosol]: level 1 if S_241 = 1; otherwise 0
   inputs: RELA_NFKB1_Activator [extracellular] (activates)
- IFNGR1 [cytosol]: level 1 if S_236 = 1; otherwise 0
   inputs: External_Activator [extracellular] (activates)
- BAK1 [cytosol]: level 1 if S_320 = 1; otherwise 0
   inputs: Mitochondrial_Activator [extracellular] (activates)
- TOLLIP [cytosol]: level 1 if S_236 = 1; otherwise 0
   inputs: External_Activator [extracellular] (activates)
- IFNGR [cytosol]: level 1 if S_304 = 1 and S_287 = 1 and S_126 = 1 and S_137 = 1; otherwise 0
   inputs: IFNGR2 [cytosol] (activates), JAK2 [cytosol] (activates), SOCS3 [cytosol] (inhibits), SOCS1 [cytosol] (inhibits), IFNG [extracellular] (activates), IFNGR1 [cytosol] (activates), PTPN2 [cytosol] (inhibits)
- NFKB2p52_NFKB2p52nucleus [cytosol]: level 1 if S_109 = 1; otherwise 0
   inputs: NFKB2p52_NFKB2p52cytoplasm [cytosol] (activates)
- FASLG_FAS [cytosol]: level 1 if S_294 = 1 and S_169 = 1; otherwise 0
   inputs: FAS [cytosol] (activates), FASLG [extracellular] (activates)
- TNFRSF1A [cytosol]: level 1 if S_236 = 1; otherwise 0
   inputs: External_Activator [extracellular] (activates)
- BIRC4gene [cytosol]: level 1 if S_200 = 1; otherwise 0
   inputs: RELAp65_NFBK1p50nucleus [cytosol] (activates)
- BAD [cytosol]: level 1 if S_320 = 1; otherwise 0
   inputs: Mitochondrial_Activator [extracellular] (activates)
- CFLARgene [cytosol]: level 1 if S_200 = 1; otherwise 0
   inputs: RELAp65_NFBK1p50nucleus [cytosol] (activates)
- IKBKB [cytosol]: level 1 if S_236 = 1; otherwise 0
   inputs: External_Activator [extracellular] (activates)
- TLR2_TLR6_TOLLIP_MYD88_IRAK1_IRAK4 [cytosol]: level 1 if S_97 = 1 and S_139 = 1 and S_261 = 1 and S_228 = 1 and S_69 = 1; otherwise 0
   inputs: TOLLIP [cytosol] (activates), IRAK1 [cytosol] (activates), MYD88 [cytosol] (activates), TLR2_TLR6 [cytosol] (activates), IRAK4 [cytosol] (activates)
- TLR7_MYD88_TRAF6_IRF5 [cytosol]: level 1 if S_274 = 1 and S_311 = 1 and S_228 = 1 and not (S_239 = 1); otherwise 0
   inputs: TRAF6 [cytosol] (activates), TLR7_TLR7 [cytosol] (activates), MYD88 [cytosol] (activates), IRF5 [cytosol] (inhibits)
- BAG4_TNFRSF1A [cytosol]: level 1 if S_317 = 1 and S_143 = 1; otherwise 0
   inputs: BAG4 [cytosol] (activates), TNFRSF1A [cytosol] (activates)
- TNFRSF1B [cytosol]: level 1 if S_236 = 1; otherwise 0
   inputs: External_Activator [extracellular] (activates)
- CASP6cytoplasm [cytosol]: level 1 if S_89 = 1 and S_62 = 1; otherwise 0
   inputs: CASP9 [cytosol] (activates), ProCASP6 [cytosol] (activates)
- TLR4_TICAM1_TICAM2 [cytosol]: level 1 if S_248 = 1 and S_47 = 1 and S_93 = 1; otherwise 0
   inputs: TLR4 [cytosol] (activates), TICAM2 [cytosol] (activates), TICAM1 [cytosol] (activates)
- CYCSmytochondria [cytosol]: level 1 if S_320 = 1; otherwise 0
   inputs: Mitochondrial_Activator [extracellular] (activates)
- TLR5 [cytosol]: level 1 if S_236 = 1; otherwise 0
   inputs: External_Activator [extracellular] (activates)
- TRAF2gene [cytosol]: level 1 if S_200 = 1; otherwise 0
   inputs: RELAp65_NFBK1p50nucleus [cytosol] (activates)
- IRF5_IRF7nucleus [cytosol]: level 1 if S_68 = 1; otherwise 0
   inputs: IRF5_IRF7cytoplasm [cytosol] (activates)
- IFNAR [cytosol]: level 1 if S_211 = 1 and S_29 = 1 and S_310 = 1 and S_42 = 1 and S_99 = 1 or S_229 = 1 and S_29 = 1 and S_310 = 1 and S_42 = 1 and S_99 = 1; otherwise 0
   inputs: TYK2 [cytosol] (activates), IFNA [extracellular] (activates), IFNAR1 [cytosol] (activates), IFNB1 [extracellular] (activates), IFNAR2 [cytosol] (activates), JAK1 [cytosol] (activates)
- TRAF5 [cytosol]: level 1 if S_236 = 1; otherwise 0
   inputs: External_Activator [extracellular] (activates)
- PRKRA [cytosol]: level 1 if S_236 = 1; otherwise 0
   inputs: External_Activator [extracellular] (activates)
- CBP [cytosol]: level 1 if S_246 = 1 and S_192 = 1; otherwise 0
   inputs: CREBBP [cytosol] (activates), EP300 [cytosol] (activates)
- FASgene [cytosol]: level 1 if S_200 = 1; otherwise 0
   inputs: RELAp65_NFBK1p50nucleus [cytosol] (activates)
- CIITAgene [cytosol]: level 1 if S_116 = 1 or S_27 = 1; otherwise 0
   inputs: IRF1_IRF1nucleus [cytosol] (activates), IRF2 [cytosol] (activates)
- IRF3_IRF5cytoplasm [cytosol]: level 1 if S_239 = 1; otherwise 0
   inputs: IRF5 [cytosol] (activates)
- TAP1gene [cytosol]: level 1 if S_27 = 1 or S_116 = 1; otherwise 0
   inputs: IRF1_IRF1nucleus [cytosol] (activates), IRF2 [cytosol] (activates)
- TP53cytoplasm [cytosol]: level 1 if S_252 = 1; otherwise 0
   inputs: EIF2AK2_PRKRA [cytosol] (activates)
- SOCS3 [cytosol]: level 1 if S_236 = 1; otherwise 0
   inputs: External_Activator [extracellular] (activates)
- FAS [cytosol]: level 1 if S_236 = 1; otherwise 0
   inputs: External_Activator [extracellular] (activates)
- ATF2 [cytosol]: level 1 if S_236 = 1; otherwise 0
   inputs: External_Activator [extracellular] (activates)
- TNFSF10_TNFRSF10A_FADD [cytosol]: level 1 if S_240 = 1 and S_314 = 1; otherwise 0
   inputs: FADD [cytosol] (activates), TNFSF10_TNFRSF10A [cytosol] (activates)
- TLR7 [cytosol]: level 1 if S_236 = 1; otherwise 0
   inputs: External_Activator [extracellular] (activates)
- TLR9 [cytosol]: level 1 if S_236 = 1; otherwise 0
   inputs: External_Activator [extracellular] (activates)
- IL15gene [cytosol]: level 1 if S_116 = 1; otherwise 0
   inputs: IRF1_IRF1nucleus [cytosol] (activates)
- ssRNA [cytosol]: level 1 if S_66 = 1; otherwise 0
   inputs: Virus [extracellular] (activates)
- TLR2 [cytosol]: level 1 if S_236 = 1; otherwise 0
   inputs: External_Activator [extracellular] (activates)
- ENDOGcytoplasm [cytosol]: level 1 if S_80 = 1 and S_299 = 1; otherwise 0
   inputs: tBID [cytosol] (activates), ENDOGmitochondria [cytosol] (activates)
- BIRC2 [cytosol]: level 1 if S_236 = 1; otherwise 0
   inputs: External_Activator [extracellular] (activates)
- CASP4 [cytosol]: level 1 if S_206 = 1; otherwise 0
   inputs: ProCASP4 [cytosol] (activates)
- Fragmented_DNAcytoplasm [cytosol]: level 1 if S_225 = 1; otherwise 0
   inputs: DNA_Fragmentation [cytosol] (activates)
- IRF1_IRF1cytoplasm [cytosol]: level 1 if S_209 = 1; otherwise 0
   inputs: IRF1cytoplasm [cytosol] (activates)
- BCL2L1_BAD [cytosol]: level 1 if S_273 = 1 and S_145 = 1; otherwise 0
   inputs: BCL2L1mitochondria [cytosol] (activates), BAD [cytosol] (activates)
- CD40 [cytosol]: level 1 if S_236 = 1; otherwise 0
   inputs: External_Activator [extracellular] (activates)
- RIPK1 [cytosol]: level 1 if S_236 = 1; otherwise 0
   inputs: External_Activator [extracellular] (activates)
- IFNB1gene [cytosol]: level 1 if S_200 = 1 and S_289 = 1 and S_43 = 1 and S_170 = 1 and S_161 = 1 or S_265 = 1 or S_116 = 1 or S_43 = 1 or S_28 = 1 or S_195 = 1; otherwise 0
   inputs: IRF3_IRF7nucleus [cytosol] (activates), IRF3_IRF3nucleus [cytosol] (activates), RELAp65_NFBK1p50nucleus [cytosol] (activates), STAT1_STAT1nucleus_p2 [cytosol] (activates), IRF1_IRF1nucleus [cytosol] (activates), IRF2 [cytosol] (inhibits), ISGF3nucleus [cytosol] (activates), ATF2 [cytosol] (activates), CBP [cytosol] (activates), IRF5_IRF5nucleus [cytosol] (activates)
- CASP2 [cytosol]: level 1 if S_96 = 1 and S_180 = 1; otherwise 0
   inputs: ProCASP2 [cytosol] (activates), Fragmented_DNAcytoplasm [cytosol] (activates)
- BID [cytosol]: level 1 if S_236 = 1; otherwise 0
   inputs: External_Activator [extracellular] (activates)
- CXCL10gene [cytosol]: level 1 if S_28 = 1 or S_161 = 1 and (S_289 = 1 or S_43 = 1); otherwise 0
   inputs: IRF3_IRF7nucleus [cytosol] (activates), IRF3_IRF3nucleus [cytosol] (activates), ISGF3nucleus [cytosol] (activates), CBP [cytosol] (activates)
- IDFFA [cytosol]: level 1 if S_217 = 1 and S_296 = 1; otherwise 0
   inputs: DFFA [cytosol] (activates), CASP3nucleus [cytosol] (activates)
- IRF3_IRF7cytoplasm [cytosol]: level 1 if S_318 = 1 and S_128 = 1; otherwise 0
   inputs: IRF3 [cytosol] (activates), IRF7 [cytosol] (activates)
- MDM2gene [cytosol]: level 1 if S_123 = 1; otherwise 0
   inputs: TP53nucleus [cytosol] (activates)
- CREBBP [cytosol]: level 1 if S_236 = 1; otherwise 0
   inputs: External_Activator [extracellular] (activates)
- STAT1_STAT2 [cytosol]: level 1 if S_20 = 1 and S_133 = 1; otherwise 0
   inputs: STAT2 [cytosol] (activates), STAT1 [cytosol] (activates)
- ProCASP7 [cytosol]: level 1 if S_98 = 1; otherwise 0
   inputs: CASP7_Activator [extracellular] (activates)
- STAT1_STAT1nucleus_p2 [cytosol]: level 1 if S_263 = 1; otherwise 0
   inputs: STAT1_STAT1nucleus_p1 [cytosol] (activates), PTP [cytosol] (inhibits)
- TLR9_MYD88_TRAF6_IRF5 [cytosol]: level 1 if S_279 = 1 and S_311 = 1 and S_228 = 1 and not (S_239 = 1); otherwise 0
   inputs: TRAF6 [cytosol] (activates), TLR9_TLR9 [cytosol] (activates), MYD88 [cytosol] (activates), IRF5 [cytosol] (inhibits)
- NFKBIA_RELAp65_NFKB1p50 [cytosol]: level 1 if S_298 = 1 and S_286 = 1 and S_136 = 1 and S_199 = 1 or S_269 = 1 and S_286 = 1 and S_136 = 1 and S_199 = 1; otherwise 0
   inputs: TNF_IKBKG_Complex [cytosol] (activates), NFKBIA [cytosol] (activates), IKBKG_CHUK_IKBKB [cytosol] (activates), RELA_p65 [cytosol] (activates), NFKB1_p50 [cytosol] (activates)
- NFKB1_p50 [cytosol]: level 1 if S_241 = 1; otherwise 0
   inputs: RELA_NFKB1_Activator [extracellular] (activates)
- RELAp65_NFBK1p50nucleus [cytosol]: level 1 if S_50 = 1; otherwise 0
   inputs: RELAp65_NFKB1p50cytoplasm [cytosol] (activates)
- CKII [cytosol]: level 1 if S_163 = 1; otherwise 0
   inputs: IRF1_IRF1_Activator [extracellular] (activates)
- BIRC4cytoplasm [cytosol]: level 1 if not (S_258 = 1 or S_292 = 1); otherwise 0
   inputs: DIABLOcytoplasm [cytosol] (inhibits), HTRA2cytoplasm [cytosol] (inhibits)
- IRAK2 [cytosol]: level 1 if S_236 = 1; otherwise 0
   inputs: External_Activator [extracellular] (activates)
- TRAF3 [cytosol]: level 1 if S_236 = 1; otherwise 0
   inputs: External_Activator [extracellular] (activates)
- TNFSF10gene [cytosol]: level 1 if S_265 = 1 or S_116 = 1; otherwise 0
   inputs: IRF1_IRF1nucleus [cytosol] (activates), IRF5_IRF5nucleus [cytosol] (activates)
- ProCASP4 [cytosol]: level 1 if S_236 = 1; otherwise 0
   inputs: External_Activator [extracellular] (activates)
- DAXX [cytosol]: level 1 if S_236 = 1; otherwise 0
   inputs: External_Activator [extracellular] (activates)
- BCL2_BAX [cytosol]: level 1 if S_72 = 1 and S_224 = 1; otherwise 0
   inputs: BCL2 [cytosol] (activates), BAX [cytosol] (activates)
- IRF1cytoplasm [cytosol]: level 1 if S_270 = 1 or S_201 = 1 or S_309 = 1; otherwise 0
   inputs: PKC [cytosol] (activates), CKII [cytosol] (activates), PKA [cytosol] (activates)
- SPI1 [cytosol]: level 1 if S_236 = 1; otherwise 0
   inputs: External_Activator [extracellular] (activates)
- IPARP [cytosol]: level 1 if S_235 = 1 and (S_5 = 1 or S_296 = 1); otherwise 0
   inputs: PARP [cytosol] (activates), CASP7nucleus [cytosol] (activates), CASP3nucleus [cytosol] (activates)
- TNFRSF17 [cytosol]: level 1 if S_236 = 1; otherwise 0
   inputs: External_Activator [extracellular] (activates)
- TLR3_TICAM1_TICAM2_RIPK1 [cytosol]: level 1 if S_303 = 1 and S_184 = 1; otherwise 0
   inputs: TLR3_TICAM1_TICAM2 [cytosol] (activates), RIPK1 [cytosol] (activates)
- IL1Bgene [cytosol]: level 1 if S_316 = 1 and S_210 = 1; otherwise 0
   inputs: SPI1 [cytosol] (activates), IRF8 [cytosol] (activates)
- STAT1_STAT1_IRF9nucleus [cytosol]: level 1 if S_83 = 1; otherwise 0
   inputs: STAT1_STAT1_IRF9cytoplasm [cytosol] (activates)
- DFFA [cytosol]: level 1 if S_236 = 1; otherwise 0
   inputs: External_Activator [extracellular] (activates)
- CYCScytoplasm [cytosol]: level 1 if S_154 = 1 and (S_138 = 1 or S_80 = 1 or S_224 = 1); otherwise 0
   inputs: BAK1 [cytosol] (activates), tBID [cytosol] (activates), BAX [cytosol] (activates), CYCSmytochondria [cytosol] (activates)
- TRADD [cytosol]: level 1 if S_236 = 1; otherwise 0
   inputs: External_Activator [extracellular] (activates)
- ProCASP3 [cytosol]: level 1 if S_251 = 1; otherwise 0
   inputs: CASP3_Activator [extracellular] (activates)
- TLR5_MYD88_IRAK1_IRAK4 [cytosol]: level 1 if S_90 = 1 and S_261 = 1 and S_228 = 1 and S_69 = 1; otherwise 0
   inputs: TLR5_TLR5 [cytosol] (activates), IRAK1 [cytosol] (activates), MYD88 [cytosol] (activates), IRAK4 [cytosol] (activates)
- CASP8 [cytosol]: level 1 if S_55 = 1 and (S_238 = 1 or S_230 = 1 or S_127 = 1 or S_171 = 1); otherwise 0
   inputs: TNFSF10_TNFSF10B_FADD [cytosol] (activates), FASLG_FAS_FADD_FAF1_DAXX [cytosol] (activates), ProCASP8 [cytosol] (activates), FASLG_FAS_FADD_FAF1_DAXX_CFLAR [cytosol] (activates), TNFSF10_TNFRSF10A_FADD [cytosol] (activates)
- FASLGgene [cytosol]: level 1 if S_116 = 1 or S_123 = 1; otherwise 0
   inputs: TP53nucleus [cytosol] (activates), IRF1_IRF1nucleus [cytosol] (activates)
- BAX [cytosol]: level 1 if S_320 = 1; otherwise 0
   inputs: Mitochondrial_Activator [extracellular] (activates)
- DNA_Fragmentation [cytosol]: level 1 if S_268 = 1 or S_189 = 1; otherwise 0
   inputs: Fragmented_DNAnucleus [cytosol] (activates), IDFFA [cytosol] (activates)
- CD40_CD40LG [cytosol]: level 1 if S_183 = 1 and S_22 = 1; otherwise 0
   inputs: CD40LG [extracellular] (activates), CD40 [cytosol] (activates)
- IRF4 [cytosol]: level 1 if S_236 = 1; otherwise 0
   inputs: External_Activator [extracellular] (activates)
- MYD88 [cytosol]: level 1 if S_236 = 1; otherwise 0
   inputs: External_Activator [extracellular] (activates)
- FASLG_FAS_FADD_FAF1_DAXX [cytosol]: level 1 if S_142 = 1 and S_314 = 1 and S_3 = 1 and S_207 = 1; otherwise 0
   inputs: FADD [cytosol] (activates), FASLG_FAS [cytosol] (activates), FAF1 [cytosol] (activates), DAXX [cytosol] (activates)
- SP100gene [cytosol]: level 1 if S_265 = 1; otherwise 0
   inputs: IRF5_IRF5nucleus [cytosol] (activates)
- TLR3_TLR3 [cytosol]: level 1 if S_108 = 1 and S_288 = 1; otherwise 0
   inputs: dsRNA [cytosol] (activates), TLR3 [cytosol] (activates)
- NFKB2p100_RELBcytoplasm [cytosol]: level 1 if S_264 = 1 and S_18 = 1 and S_82 = 1; otherwise 0
   inputs: RELB [cytosol] (activates), CHUK_CHUK [cytosol] (activates), NFKB2p100 [cytosol] (activates)
- PSMB9gene [cytosol]: level 1 if S_116 = 1 or S_27 = 1; otherwise 0
   inputs: IRF1_IRF1nucleus [cytosol] (activates), IRF2 [cytosol] (activates)
- PARP [cytosol]: level 1 if S_236 = 1; otherwise 0
   inputs: External_Activator [extracellular] (activates)
- ProCASP10 [cytosol]: level 1 if S_236 = 1; otherwise 0
   inputs: External_Activator [extracellular] (activates)
- TNFSF10_TNFSF10B_FADD [cytosol]: level 1 if S_135 = 1 and S_314 = 1; otherwise 0
   inputs: FADD [cytosol] (activates), TNFSF10_TNFSF10B [cytosol] (activates)
- IRF5 [cytosol]: level 1 if S_149 = 1 or S_66 = 1 or S_197 = 1; otherwise 0
   inputs: TLR9_MYD88_TRAF6_IRF5 [cytosol] (activates), Virus [extracellular] (activates), TLR7_MYD88_TRAF6_IRF5 [cytosol] (activates)
- TNFSF10_TNFRSF10A [cytosol]: level 1 if S_315 = 1 and S_19 = 1; otherwise 0
   inputs: TNFRSF10A [cytosol] (activates), TNFSF10 [extracellular] (activates)
- IRF2gene [cytosol]: level 1 if S_116 = 1; otherwise 0
   inputs: IRF1_IRF1nucleus [cytosol] (activates)
- NFKB2p100_NFKB2p100cytoplasm [cytosol]: level 1 if S_264 = 1 and S_269 = 1; otherwise 0
   inputs: IKBKG_CHUK_IKBKB [cytosol] (activates), NFKB2p100 [cytosol] (activates)
- BCL3 [cytosol]: level 1 if S_236 = 1; otherwise 0
   inputs: External_Activator [extracellular] (activates)
- IFR5gene [cytosol]: level 1 if S_216 = 1 or S_123 = 1; otherwise 0
   inputs: TP53nucleus [cytosol] (activates), STAT1_STAT1_IRF9nucleus [cytosol] (activates)
- EP300 [cytosol]: level 1 if S_236 = 1; otherwise 0
   inputs: External_Activator [extracellular] (activates)
- ILIB_IL1R1_MYD88_IRAK1_IRAK4_TRAF6 [cytosol]: level 1 if S_25 = 1 and S_311 = 1; otherwise 0
   inputs: TRAF6 [cytosol] (activates), ILIB_IL1R1_MYD88_IRAK1_IRAK4 [cytosol] (activates)
- TLR4 [cytosol]: level 1 if S_71 = 1; otherwise 0
   inputs: LPS [cytosol] (activates)
- HLA_Bgene [cytosol]: level 1 if S_316 = 1; otherwise 0
   inputs: IRF2 [cytosol] (inhibits), IRF8 [cytosol] (activates)
- EIF2S1 [cytosol]: level 1 if S_12 = 1; otherwise 0
   inputs: EIF2AK2gene [cytosol] (activates)
- EIF2AK2_PRKRA [cytosol]: level 1 if S_74 = 1 and S_160 = 1; otherwise 0
   inputs: EIF2AK2cytoplasm [cytosol] (activates), PRKRA [cytosol] (activates)
- NFKB2p100_NFKB2p100_Ub [cytosol]: level 1 if S_243 = 1 and S_130 = 1; otherwise 0
   inputs: NFKB2p100_NFKB2p100cytoplasm [cytosol] (activates), Ub [cytosol] (activates)
- TNF_TNFRSF1A_FADD_TRADD [cytosol]: level 1 if S_125 = 1 and S_314 = 1 and S_219 = 1; otherwise 0
   inputs: FADD [cytosol] (activates), TRADD [cytosol] (activates), TNF_TNFRSF1A [cytosol] (activates)
- MAP3K7 [cytosol]: level 1 if S_236 = 1; otherwise 0
   inputs: External_Activator [extracellular] (activates)
- IRF9 [cytosol]: level 1 if S_236 = 1; otherwise 0
   inputs: External_Activator [extracellular] (activates)
- CASP1 [cytosol]: level 1 if S_100 = 1 and S_179 = 1; otherwise 0
   inputs: CASP4 [cytosol] (activates), ProCASP1 [cytosol] (activates)
- DIABLOcytoplasm [cytosol]: level 1 if S_271 = 1 and (S_138 = 1 or S_80 = 1 or S_224 = 1); otherwise 0
   inputs: BAK1 [cytosol] (activates), tBID [cytosol] (activates), DIABLOmitochondria [cytosol] (activates), BAX [cytosol] (activates)
- PDCD8mitochondria [cytosol]: level 1 if S_320 = 1; otherwise 0
   inputs: Mitochondrial_Activator [extracellular] (activates)
- IRF1gene [cytosol]: level 1 if S_195 = 1; otherwise 0
   inputs: STAT1_STAT1nucleus_p2 [cytosol] (activates)
- IRAK1 [cytosol]: level 1 if S_236 = 1; otherwise 0
   inputs: External_Activator [extracellular] (activates)
- STAT1_STAT1nucleus_p1 [cytosol]: level 1 if S_103 = 1; otherwise 0
   inputs: STAT1_STAT1cytoplasm [cytosol] (activates)
- NFKB2p100 [cytosol]: level 1 if S_236 = 1; otherwise 0
   inputs: External_Activator [extracellular] (activates)
- IRF5_IRF5nucleus [cytosol]: level 1 if S_59 = 1; otherwise 0
   inputs: IRF5_IRF5cytoplasm [cytosol] (activates)
- IFNA_IFNA [cytosol]: level 1 if S_211 = 1; otherwise 0
   inputs: IFNA [extracellular] (activates)
- Triacyl_Lipopeptides [cytosol]: level 1 if S_36 = 1; otherwise 0
   inputs: Bacteria [extracellular] (activates)
- Fragmented_DNAnucleus [cytosol]: level 1 if S_319 = 1 and (S_17 = 1 or S_54 = 1); otherwise 0
   inputs: ENDOGnucleus [cytosol] (activates), PDCD8nucleus [cytosol] (activates), DNA [cytosol] (activates)
- IKBKG_CHUK_IKBKB [cytosol]: level 1 if S_106 = 1 and S_13 = 1 and S_147 = 1 and S_8 = 1 or S_8 = 1 and S_13 = 1 and S_147 = 1 and S_92 = 1; otherwise 0
   inputs: TLR3_TICAM1_TICAM2_RIPK1_RIPK3 [cytosol] (activates), CHUK [cytosol] (activates), IKBKB [cytosol] (activates), MAP3K7IP1_MAP3K7IP2_MAP3K7 [cytosol] (activates), IKBKG [cytosol] (activates)
- PKA [cytosol]: level 1 if S_163 = 1; otherwise 0
   inputs: IRF1_IRF1_Activator [extracellular] (activates)
- DIABLOmitochondria [cytosol]: level 1 if S_320 = 1; otherwise 0
   inputs: Mitochondrial_Activator [extracellular] (activates)
- IKBKE [cytosol]: level 1 if S_236 = 1; otherwise 0
   inputs: External_Activator [extracellular] (activates)
- BCL2L1mitochondria [cytosol]: level 1 if S_320 = 1; otherwise 0
   inputs: Mitochondrial_Activator [extracellular] (activates)
- TLR7_TLR7 [cytosol]: level 1 if S_172 = 1 and S_175 = 1; otherwise 0
   inputs: TLR7 [cytosol] (activates), ssRNA [cytosol] (activates)
- TNFSF13B_TNFRSF17_TRAF5 [cytosol]: level 1 if S_32 = 1 and S_159 = 1; otherwise 0
   inputs: TNFSF13B_TNFRSF17 [cytosol] (activates), TRAF5 [cytosol] (activates)
- CASP3cytoplasm [cytosol]: level 1 if S_220 = 1 and (S_222 = 1 or S_179 = 1 or S_84 = 1); otherwise 0
   inputs: CASP8 [cytosol] (activates), ProCASP3 [cytosol] (activates), CASP4 [cytosol] (activates), BIRC2 [cytosol] (inhibits), BIRC4cytoplasm [cytosol] (inhibits), Apoptosome [cytosol] (activates)
- HTRA2mitochondria [cytosol]: level 1 if S_320 = 1; otherwise 0
   inputs: Mitochondrial_Activator [extracellular] (activates)
- SOCS1 [cytosol]: level 1 if S_236 = 1; otherwise 0
   inputs: External_Activator [extracellular] (activates)
- TLR9_TLR9 [cytosol]: level 1 if S_173 = 1 and S_94 = 1; otherwise 0
   inputs: TLR9 [cytosol] (activates), Viral_Bacterial_CpG [cytosol] (activates)
- TRAF2cytoplasm [cytosol]: level 1 if S_236 = 1; otherwise 0
   inputs: External_Activator [extracellular] (activates)
- TLR7_MYD88_IRAK1_IRAK4 [cytosol]: level 1 if S_274 = 1 and S_261 = 1 and S_228 = 1 and S_69 = 1; otherwise 0
   inputs: TLR7_TLR7 [cytosol] (activates), IRAK1 [cytosol] (activates), MYD88 [cytosol] (activates), IRAK4 [cytosol] (activates)
- SOD2gene [cytosol]: level 1 if S_200 = 1; otherwise 0
   inputs: RELAp65_NFBK1p50nucleus [cytosol] (activates)
- BIRC3gene [cytosol]: level 1 if S_200 = 1; otherwise 0
   inputs: RELAp65_NFBK1p50nucleus [cytosol] (activates)
- PTPN2 [cytosol]: level 1 if S_236 = 1; otherwise 0
   inputs: External_Activator [extracellular] (activates)
- TLR5_MYD88_IRAK1_IRAK4_TRAF6 [cytosol]: level 1 if S_221 = 1 and S_311 = 1; otherwise 0
   inputs: TRAF6 [cytosol] (activates), TLR5_MYD88_IRAK1_IRAK4 [cytosol] (activates)
- NFKBIA [cytosol]: level 1 if S_241 = 1 or S_198 = 1; otherwise 0
   inputs: RELA_NFKB1_Activator [extracellular] (activates), NFKBIA_RELAp65_NFKB1p50 [cytosol] (activates), Ub [cytosol] (inhibits)
- IFNGR2 [cytosol]: level 1 if S_236 = 1; otherwise 0
   inputs: External_Activator [extracellular] (activates)
- TLR3 [cytosol]: level 1 if S_236 = 1; otherwise 0
   inputs: External_Activator [extracellular] (activates)
- IRF3_IRF7nucleus [cytosol]: level 1 if S_190 = 1; otherwise 0
   inputs: IRF3_IRF7cytoplasm [cytosol] (activates)
- IRF3_IRF3cytoplasm [cytosol]: level 1 if S_318 = 1; otherwise 0
   inputs: IRF3 [cytosol] (activates)
- Diacyl_Lipopeptides [cytosol]: level 1 if S_36 = 1; otherwise 0
   inputs: Bacteria [extracellular] (activates)
- HTRA2cytoplasm [cytosol]: level 1 if S_80 = 1 and S_277 = 1; otherwise 0
   inputs: tBID [cytosol] (activates), HTRA2mitochondria [cytosol] (activates)
- CASP3gene [cytosol]: level 1 if S_265 = 1 or S_276 = 1; otherwise 0
   inputs: CASP3cytoplasm [cytosol] (activates), IRF5_IRF5nucleus [cytosol] (activates)
- RPS6KA5 [cytosol]: level 1 if S_236 = 1; otherwise 0
   inputs: External_Activator [extracellular] (activates)
- CASP3nucleus [cytosol]: level 1 if S_276 = 1; otherwise 0
   inputs: CASP3cytoplasm [cytosol] (activates)
- IRF3_IRF5nucleus [cytosol]: level 1 if S_165 = 1; otherwise 0
   inputs: IRF3_IRF5cytoplasm [cytosol] (activates)
- TNF_IKBKG_Complex [cytosol]: level 1 if S_30 = 1 and S_13 = 1 and S_147 = 1 and S_8 = 1; otherwise 0
   inputs: TNF_TNFRSF1A_FADD_TRADD_TRAF2_RIPK1 [cytosol] (activates), CHUK [cytosol] (activates), IKBKB [cytosol] (activates), IKBKG [cytosol] (activates)
- ENDOGmitochondria [cytosol]: level 1 if S_320 = 1; otherwise 0
   inputs: Mitochondrial_Activator [extracellular] (activates)
- NFKB2p52_RELBcytoplasm [cytosol]: level 1 if S_6 = 1 and S_101 = 1; otherwise 0
   inputs: Proteasome [cytosol] (activates), NFKB2p100_RELB_Ub [cytosol] (activates)
- MAP3K14 [cytosol]: level 1 if S_4 = 1 or S_23 = 1 or S_275 = 1; otherwise 0
   inputs: TNF_TNFRSF1B_TRAF2 [cytosol] (activates), TNFSF13B_TNFRSF17_TRAF5 [cytosol] (activates), CD40_CD40LG_TRAF3 [cytosol] (activates)
- APAF1_CYCS [cytosol]: level 1 if S_9 = 1 and S_218 = 1; otherwise 0
   inputs: CYCScytoplasm [cytosol] (activates), APAF1 [cytosol] (activates)
- TLR3_TICAM1_TICAM2 [cytosol]: level 1 if S_232 = 1 and S_47 = 1 and S_93 = 1; otherwise 0
   inputs: TLR3_TLR3 [cytosol] (activates), TICAM2 [cytosol] (activates), TICAM1 [cytosol] (activates)
- TNFRSF10Bgene [cytosol]: level 1 if S_123 = 1; otherwise 0
   inputs: TP53nucleus [cytosol] (activates)
- IFIT1gene [cytosol]: level 1 if S_265 = 1; otherwise 0
   inputs: IRF5_IRF5nucleus [cytosol] (activates)
- IFNB1_IFNB1 [cytosol]: level 1 if S_229 = 1; otherwise 0
   inputs: IFNB1 [extracellular] (activates)
- TRAF1gene [cytosol]: level 1 if S_200 = 1; otherwise 0
   inputs: RELAp65_NFBK1p50nucleus [cytosol] (activates)
- PKC [cytosol]: level 1 if S_163 = 1; otherwise 0
   inputs: IRF1_IRF1_Activator [extracellular] (activates)
- IFNAR1 [cytosol]: level 1 if S_236 = 1; otherwise 0
   inputs: External_Activator [extracellular] (activates)
- TRAF6 [cytosol]: level 1 if S_236 = 1; otherwise 0
   inputs: External_Activator [extracellular] (activates)
- IER3gene [cytosol]: level 1 if S_200 = 1; otherwise 0
   inputs: RELAp65_NFBK1p50nucleus [cytosol] (activates)
- MAP3K7IP1 [cytosol]: level 1 if S_236 = 1; otherwise 0
   inputs: External_Activator [extracellular] (activates)
- FADD [cytosol]: level 1 if S_236 = 1; otherwise 0
   inputs: External_Activator [extracellular] (activates)
- IRF8 [cytosol]: level 1 if S_116 = 1 or S_27 = 1; otherwise 0
   inputs: IRF1_IRF1nucleus [cytosol] (activates), IRF2 [cytosol] (activates)
- BAG4 [cytosol]: level 1 if S_236 = 1 or S_34 = 1; otherwise 0
   inputs: External_Activator [extracellular] (activates), TNF_BAG4_TNFRSF1A [cytosol] (activates)
- IRF3 [cytosol]: level 1 if S_53 = 1 or S_81 = 1; otherwise 0
   inputs: TLR3_TICAM1_TICAM2_TBK1 [cytosol] (activates), IKBKE_TBK1 [cytosol] (activates)
- DNA [cytosol]: level 1 if S_236 = 1; otherwise 0
   inputs: External_Activator [extracellular] (activates)
- CCL5gene [cytosol]: level 1 if S_116 = 1; otherwise 0
   inputs: IRF1_IRF1nucleus [cytosol] (activates)